Automatic matches of the figure's words to Homo sapiens gene names (unchecked): LAIR2, CD4, FOXP3, GCA, TH, FAS

Caption: DCs activate naive T cells by presenting antigens by phagocytosis, initiate immune responses, secrete chemotactic cytokines, chemotactic T/B cells, and present antigens to CD8 + T cells/CD4 + T cells by MHC class I/II cells. Upon activation of CD8 + T cells, perforin is released, and granzymes and FAS/FASL transmembrane glycoproteins kill tumors. mlDH1 inhibited the recruitment of CD8 + T cells and the expression of IFN-γ, whereas mlDH1 inhibitor could contact this inhibition. At the same time, HLA class I is expressed and presents tumor antigen-derived peptides to the immune system, which ultimately stimulate CD8 + T cells to show anti-tumor effects. Inhibition of B7-H4 by lentiviral transcription encoding shRNA could enhance CD8 + T cell-mediated cytotoxicity. The response of CD4 + T cells to mutated ERBB2IP antigen can be used to mediate the degeneration of metastatic epithelial cell carcinoma tissues, trametinib can lead to the up-regulation of MHC-I and PD-L1 on tumor cells in vitro, and the combination of trametinib with anti-PD-L1 drugs can enhance the anti-tumor toxicity of hepatic effector memory CD4 + T cells. The increased expression of TGF-β1 in tumor cells induces Tregs heterogeneity in TME, forms an environment conducive to tumor cell proliferation, anti-apoptosis and angiogenesis, and promotes tumor progression, a mechanism that can be inhibited by the combination of GCA. LAIR2 expressed by Tregs blocks the binding of LAIR1 by competing ligands, interferes with platelet activation and adhesion, and inhibits the classical pathway of the complement system and the lectin pathway to kill pathogens.
Paper: Tumor Microenvironment and its Implications for Antitumor Immunity in Cholangiocarcinoma: Future Perspectives for Novel Therapies. Hengsong Cao, et al. Int J Biol Sci. 2022;18(14):5369-5390. PMC9461676, F4
Pathway figure: Tumor Microenvironment and its Implications for Antitumor Immunity in Cholangiocarcinoma: Future Perspectives for Novel Therapies
